# conserved hypothetical protein (PA0285)

Organism: Pseudomonas aeruginosa PAO1
Location: Cytoplasmic Membrane
General function: phosphorelay signal transduction system, signal transduction
Specific function: protein binding, phosphorelay sensor kinase activity, signal transducer activity